Pathway figure: The retinoblastoma tumor suppressor pathway
Paper: Retinoblastoma tumor suppressor pathway in breast cancer: prognosis, precision medicine, and therapeutic interventions. Agnieszka K Witkiewicz, et al. Breast Cancer Res. 2014;16(3):207-207. PMC4076637, F1
Text mining of the figure suggests these Homo sapiens genes: E2F8, E2F6, CDKN2A, CDK4, E2F5, E2F7, E2F2, E2F3, CDK6, E2F4, E2F1

Caption: Schematic of the retinoblastoma tumor suppressor pathway. Diverse mitogenic and oncogenic signals induce the expression of D-type cyclins that activate CDK4/6. The resultant kinase activity is balanced by the CDK4/6 inhibitor p16ink4a. Typically, p16ink4a is at low levels in cells but can be induced by oncogenic or DNA damage stresses to suppress CDK4/6 activity. These signals coalesce to regulate the phosphorylation of the retinoblastoma tumor suppressor (RB). When active (unphosphorylated/hypophosphorylated), RB represses the activity of the E2F family of transcription factors and limits the expression of a program of genes required for S-phase (for example, MCM7 and Cdc6) and G2/M progression (for example, Cdk1 and cyclin B1). Phosphorylation relieves this transcriptional repression and allows for cell cycle progression. CDK, cyclin-dependent kinase; P, phosphorylated.
